Correlation networks of upregulated and downregulated genes in the TAC model
Implication of intracellular chloride channel in extracellular matrix remodeling in pressure‐overloaded mice and patients with dilated cardiomyopathy. Gaku Oguri, et al. Physiol Rep. 2026 Jan;14(1). PMC12791033, F3

Correlation networks of upregulated and downregulated genes in the TAC model. (a) Correlation among increased genes in the TAC model. This figure represents the correlation network of genes with increased expression levels, particularly highlighting those associated with CLIC1, CLIC4, and CLIC5. Lines connect genes that have a statistically significant relationship, demonstrating potential functional interactions or co‐regulation. (b) Correlation among decreased genes in the TAC model. This figure represents the correlation network among genes with decreased expression levels. Lines connect genes with significant associations, illustrating coordinated downregulation pathways or related physiological processes. CLIC, chloride intracellular channel; TAC, transverse aortic constriction

Candidate Homo sapiens genes, from OCR of the figure and alias matching: KCNG1, SCN5A, CACNB2, CACNA1C, CLIC1, KCNK3, ABCC9, VDAC3, KCNJ13, CACNA2D1, KCNG2, CLIC4, KCNJ2, ATP2A2, CLIC5, KCNJ10, CLCN1, ATP1A1, ANO10, GJA1, CACNA1S, ATP1A2, VDAC1, KCNH2, ATP1B1, RYR2, KCNJ11, VDAC2, SLC8A1
Candidate Mus musculus genes, from OCR of the figure and alias matching: Kcng1, Scn5a, Cacnb2, Cacna1c, Clic1, Kcnk3, Abcc9, Vdac3, Kcnj13, Cacna2d1, Kcng2, Clic4, Kcnj2, Atp2a2, Clic5, Kcnj10, Clcn1, Atp1a1, Ano10, Gja1, Cacna1s, Atp1a2, Vdac1, Kcnh2, Atp1b1, Ryr2, Kcnj11, Vdac2, Slc8a1
